microRNA: hsa-miR-5702
Species: Homo sapiens
Database: miRTarBase
Content: experimentally tested microRNA to target interactions; genes are those of the organism named

Weak evidence from HITS-CLIP, PMID 19536157 (1):
- CD244 (CD244 molecule)

Weak evidence from HITS-CLIP, PMID 23313552 (2):
SMAD2 SLC6A4

Weak evidence from HITS-CLIP, PMID 23706177 (3):
- SCRG1 (stimulator of chondrogenesis 1)
- MACC1 (MET transcriptional regulator MACC1)
- ZNF573 (zinc finger protein 573)

Weak evidence from HITS-CLIP, PMID 23824327 (6):
- ANTXR2 (ANTXR cell adhesion molecule 2)
- C6orf132 (chromosome 6 open reading frame 132)
- CLIC6 (CLIC family member 6)
- EIF4EBP1 (eukaryotic translation initiation factor 4E binding protein 1)
- LILRB2 (leukocyte immunoglobulin like receptor B2)
- SCNN1G (sodium channel epithelial 1 subunit gamma)

Weak evidence from HITS-CLIP, PMID 27418678 (5):
GDE1, HNRNPH1, KNSTRN, MRPS10, PHETA1

Weak evidence from PAR-CLIP, PMID 20371350 (4):
- CEBPG (CCAAT enhancer binding protein gamma)
- MYO1C (myosin IC)
- RPS16 (ribosomal protein S16)
- TMEM98 (transmembrane protein 98)

Weak evidence from PAR-CLIP, PMID 21572407 (5):
- SLC35E2B (solute carrier family 35 member E2B)
- RLIM (ring finger protein, LIM domain interacting)
- SPPL2A (signal peptide peptidase like 2A)
- ARHGAP11A (Rho GTPase activating protein 11A)
- TXLNA (taxilin alpha)

Weak evidence from PAR-CLIP, PMID 22012620 (2):
- KCNN1 (potassium calcium-activated channel subfamily N member 1)
- PER1 (period circadian regulator 1)

Weak evidence from PAR-CLIP, PMID 22100165 (6):
- CD1D (CD1d molecule)
- CENPN (centromere protein N)
- FAM168A (family with sequence similarity 168 member A)
- OGT (O-linked N-acetylglucosamine (GlcNAc) transferase)
- XPO7 (exportin 7)
- ZNF623 (zinc finger protein 623)

Weak evidence from PAR-CLIP, PMID 22291592 (1):
- CD180 (CD180 molecule)

Weak evidence from PAR-CLIP, PMID 23446348 (8):
UBXN2A, IVD, EFCAB11, UBN2, BCAS4, HSPA4L, DCTN6, PLPBP

Weak evidence from PAR-CLIP, PMID 23592263 (14):
- NEDD9 (neural precursor cell expressed, developmentally down-regulated 9)
- CD81 (CD81 molecule)
- TMEM37 (transmembrane protein 37)
- MTDH (metadherin)
- ACTB (actin beta)
- TP53 (tumor protein p53)
- TMED5 (transmembrane p24 trafficking protein 5)
- SPART (spartin)
- NECAB3 (N-terminal EF-hand calcium binding protein 3)
- NKD1 (NKD inhibitor of Wnt signaling pathway 1)
- TG (thyroglobulin)
- BSCL2 (BSCL2 lipid droplet biogenesis associated, seipin)
- MRI1 (methylthioribose-1-phosphate isomerase 1)
- VPS39 (VPS39 subunit of HOPS complex)

Weak evidence from PAR-CLIP, PMID 24398324 (1):
- TRIM37 (tripartite motif containing 37)

Weak evidence from PAR-CLIP, PMID 26701625 (11):
CAPN5, GTF2F1, TRIM28, ANKRD46, CLUH, CDCP1, TMEM86B, R3HDM4, ZBTB7B, SETD2, TPD52L2

Weak evidence from PAR-CLIP, PMID 27292025 (6):
APOBEC4 BTG2 GINS2 OCIAD2 QSER1 SLC12A6
